MNXR152593: 2 3 cyclic nucleotide 2 phosphodiesterase 2 3 cyclic GMP

Reaction: H(+) (MNXM1) + 3'-GMP (MNXM2183) = 2',3'-cyclophospho-GMP (MNXM733912) + H2O (WATER)
Mass and charge balanced.
Compounds:
- H(+) (MNXM1; mnx:PROTON), H, charge 1, SMILES [H+]
- 3'-GMP (MNXM2183; chebi:60732), C10H12N5O8P, charge -2, SMILES NC1=NC2=C(N=CN2[C@@H]2O[C@H](CO)[C@@H](OP(=O)([O-])[O-])[C@H]2O)C(=O)N1
- 2',3'-cyclophospho-GMP (MNXM733912; chebi:60837), C10H11N5O7P, charge -1, SMILES NC1=NC2=C(N=CN2[C@@H]2O[C@H](CO)[C@H]3OP(=O)([O-])O[C@H]32)C(=O)N1
- H2O (WATER; mnx:WATER), H2O, charge 0, SMILES [H]O[H]
EC numbers: 3.1.4.16 (2',3'-cyclic-nucleotide 2'-phosphodiesterase)

The same reaction in each source database:
- BiGG 23CN2P4 (2 3 cyclic nucleotide 2 phosphodiesterase 2 3 cyclic GMP): H+ + Guanosine 3  phosphate C10H12N5O8P = H2O H2O + 2',3'-Cyclic GMP
- BiGG 23PDE9pp (2',3'-cyclic-nucleotide phosphodiesterase (GMP) (periplasm)): Guanosine 3  phosphate C10H12N5O8P + H+ = 2',3'-Cyclic GMP + H2O H2O
- KEGG R05135 (2',3'-cyclic GMP 3'-nucleotidohydrolase): 2',3'-Cyclic GMP + H2O <=> Guanosine 3'-phosphate
- MetaCyc RXN-14064: guanosine 2',3'-cyclic monophosphate + H2O => guanosine 3'-monophosphate + H+
- Rhea 27858: 2',3'-cyclophospho-GMP + H2O = 3'-GMP + H(+)
- SABIO-RK 4755: H2O + 2',3'-Cyclic GMP = Guanosine 3'-phosphate
- ModelSEED rxn03483 (2',3'-Cyclic GMP 3'-nucleotidohydrolase; 2',3'-cyclic-nucleotide 2'-phosphodiesterase (2',3' -cyclic GMP); 2',3'-cyclic-nucleotide phosphodiesterase (GMP); R05135): H2O + 2',3'-Cyclic GMP = H+ + Gp
- ModelSEED rxn19339 (2',3'-cyclic-nucleotide phosphodiesterase (GMP) (periplasm); 2',3'-Cyclic GMP 3'-nucleotidohydrolase; 2',3'-cyclic-nucleotide 2'-phosphodiesterase (2',3' -cyclic GMP); 2',3'-cyclic-nucleotide phosphodiesterase (GMP); 23PDE9pp): H2O + 2',3'-Cyclic GMP = H+ + Gp
- VMH 23PDE9: Water + 2,3-Cyclic GMP => h + 3-GMP
